# ZFHX3 (zinc finger homeobox 3)

Organism: Homo sapiens
Source: PhosphoSitePlus regulatory sites

Modified sites with a known effect (1):
- K2806 sumoylation: LLSPSSIkVEGIEDF | function: protein stabilization | process: carcinogenesis, induced; cell growth, induced | PMID 32249212

Protein type: C2H2-type zinc finger protein; Cell development/differentiation; DNA-binding; Mitochondrial; Transcription factor
UniProt: Q15911
